Protein Supplementation Enhances the Effects of Intermittent Loading on Skeletal Muscles by Activating the mTORC1 Signaling Pathway in a Rat Model of Disuse Atrophy
Protein Supplementation Enhances the Effects of Intermittent Loading on Skeletal Muscles by Activating the mTORC1 Signaling Pathway in a Rat Model of Disuse Atrophy. Sho Miyatake, et al. Nutrients. 2020 Sep;12(9):2729. PMC7551819, F4

Proposed regulation of the mammalian target of rapamycin complex 1 (mTORC1) signaling pathway induced by intermittent loading (IL) and the administration of high-protein oral nutritional supplement (HP) in rat gastrocnemius muscles during hind limb unloading (HU). FOXO: Forkhead box O.
